Pathway: IMP biosynthesis via de novo pathway
Organism: Lactococcus lactis subsp. cremoris (strain SK11)

Class: Purine metabolism

Sub-pathway: 5-amino-1-(5-phospho-D-ribosyl)imidazole from N(2)-formyl-N(1)-(5-phospho-D-ribosyl)glycinamide
Step 1 of 2: Phosphoribosylformylglycinamidine synthase subunit PurL, gene purL (LACR_1619), UniProt Q02Y55, EC 6.3.5.3
  N(2)-formyl-N(1)-(5-phospho-beta-D-ribosyl)glycinamide + L-glutamine + ATP + H2O = 2-formamido-N(1)-(5-O-phospho-beta-D-ribosyl)acetamidine + L-glutamate + ADP + phosphate + H(+) [RHEA:17129]
  Location: Cytoplasm
  Function: Part of the phosphoribosylformylglycinamidine synthase complex involved in the purines biosynthetic pathway. Catalyzes the ATP-dependent conversion of formylglycinamide ribonucleotide (FGAR) and glutamine to yield formylglycinamidine ribonucleotide (FGAM) and glutamate. The FGAM synthase complex is composed of three subunits. PurQ produces an ammonia molecule by converting glutamine to glutamate. PurL transfers the ammonia molecule to FGAR to form FGAM in an ATP-dependent manner. PurS interacts with PurQ and PurL and is thought to assist in the transfer of the ammonia molecule from PurQ to PurL.
  Evidence for the pathway: by sequence model

Sub-pathway: 5-amino-1-(5-phospho-D-ribosyl)imidazole-4-carboxamide from 5-amino-1-(5-phospho-D-ribosyl)imidazole-4-carboxylate
Step 1 of 2: Phosphoribosylaminoimidazole-succinocarboxamide synthase, gene purC (LACR_1622), UniProt Q02Y52, EC 6.3.2.6
  5-amino-1-(5-phospho-D-ribosyl)imidazole-4-carboxylate + L-aspartate + ATP = (2S)-2-[5-amino-1-(5-phospho-beta-D-ribosyl)imidazole-4-carboxamido]succinate + ADP + phosphate + 2 H(+) [RHEA:22628]
  Evidence for the pathway: by sequence model

Sub-pathway: 5-formamido-1-(5-phospho-D-ribosyl)imidazole-4-carboxamide from 5-amino-1-(5-phospho-D-ribosyl)imidazole-4-carboxamide (10-formyl THF route)
Step 1 of 1: Bifunctional purine biosynthesis protein PurH, gene purH (LACR_1605), UniProt Q02Y66, EC 2.1.2.3, 3.5.4.10
  (6R)-10-formyltetrahydrofolate + 5-amino-1-(5-phospho-beta-D-ribosyl)imidazole-4-carboxamide = 5-formamido-1-(5-phospho-D-ribosyl)imidazole-4-carboxamide + (6S)-5,6,7,8-tetrahydrofolate [RHEA:22192]
  IMP + H2O = 5-formamido-1-(5-phospho-D-ribosyl)imidazole-4-carboxamide [RHEA:18445]
  Evidence for the pathway: by sequence model

Sub-pathway: IMP from 5-formamido-1-(5-phospho-D-ribosyl)imidazole-4-carboxamide
Step 1 of 1: Bifunctional purine biosynthesis protein PurH, gene purH (LACR_1605), UniProt Q02Y66, EC 2.1.2.3, 3.5.4.10
  (6R)-10-formyltetrahydrofolate + 5-amino-1-(5-phospho-beta-D-ribosyl)imidazole-4-carboxamide = 5-formamido-1-(5-phospho-D-ribosyl)imidazole-4-carboxamide + (6S)-5,6,7,8-tetrahydrofolate [RHEA:22192]
  IMP + H2O = 5-formamido-1-(5-phospho-D-ribosyl)imidazole-4-carboxamide [RHEA:18445]
  Evidence for the pathway: by sequence model
